Reaction: acetylcholine (CHEBI:15355) + water (CHEBI:15377) => acetate (CHEBI:30089) + choline (CHEBI:15354) + hydron (CHEBI:15378)

Catalytic residues:
- Glu365 (Glu334 in PDB 1mah chain A, CATH 3.40.50.1820): electrostatic stabiliser, modifies pKa
- His478 (His447 in PDB 1mah chain A, CATH 3.40.50.1820): activator, hydrogen bond donor, proton acceptor, proton donor
- Ser234 (Ser203 in PDB 1mah chain A, CATH 3.40.50.1820): covalently attached, nucleofuge, nucleophile, proton acceptor, proton donor
- Gly152 (Gly121 in PDB 1mah chain A, CATH 3.40.50.1820), main-N: electrostatic stabiliser
- Gly153 (Gly122 in PDB 1mah chain A, CATH 3.40.50.1820), main-N: electrostatic stabiliser
- Ala235 (Ala204 in PDB 1mah chain A, CATH 3.40.50.1820), main-N: electrostatic stabiliser
- Phe326 (Phe295 in PDB 1mah chain A, CATH 3.40.50.1820): steric locator
- Phe369 (Phe338 in PDB 1mah chain A, CATH 3.40.50.1820): steric locator

Mechanism proposal 1 (rating 3 of 3): Acetylcholine esterase functions via classic Ser-His-Asp/Glu triad mechanism. Acetylcholine is guided into the site via Phe290 and Phe292. Ser203 is deprotonated and activated by His447. Ser203 then performs a nucleophilic attack on the acly carbon of the substrate creating a intermediate stabilised by Gly121, Gly120 and Ala204 forming an oxyanion hole. His447 then proceeds to donate the newly gained proton to the substrate releasing choline from the substrate molecule. His447 then deprotonates a water molecule which then attacks the acyl carbon forming a new intermediate again stabilised by the oxyanion hole previously mentioned. This intermediate then collapses as His447 donates his proton to Ser203 severing the enzyme-substrate covalent bond.
Step 1. Ser203 is deprotonated by His447 after which Ser203 attacks the acyl carbon on the substrate.
Step 2. The intermediate collapses due to His447 donating a proton to the leaving choline group.
Step 3. His447 deprotonates a water molecule from solution and the resulting hydroxide binds to the remaining acly group bound to Ser203.
Step 4. His447 donate a proton to Ser203 which collapses the intermediate and releases the acyl group in the form of acetate.
Chemical components: bimolecular nucleophilic addition, enzyme-substrate complex formation, overall product formed, native state of enzyme regenerated, enzyme-substrate complex cleavage, unimolecular elimination by the conjugate base, intermediate collapse, hydrogen transfer, overall reactant used, intermediate formation, proton transfer
References: (PMID:8989325); (PMID:19536291); (PMID:18471807); (PMID:11412096); (PMID:12505979); (PMID:10892800); (PMID:17402711); (PMID:23992153); (PMID:12869558); (PMID:19326912); (PMID:14885021); (PMID:20550161)

The enzyme is acetylcholinesterase (EC 3.1.1.7), M-CSA entry 922. Reference protein: Ache (P21836) of Mus musculus (Mouse).
This enzyme is found in, or attached to, cellular or basement membranes of presynaptic cholinergic neurons and postsynaptic cholinoceptive cells within the neuromuscular junction. Signal transmission at the neuromuscular junction involves the release of acylcholine, its interaction with the acycholine receptor and hydrolysis, all occuring in a period of a few milliseconds. Rapid hydrolysis of the newly released aceytlcholine is vital in order to prevent continuous firing of the nerve impulses [PMID:8161450].
